SCF(TIR1) ubiquitin ligase complex, variant CUL1-RBX1A-ASK13
Organism: Arabidopsis thaliana
Complex Portal accession: CPX-1526
Also called: CRL1 complex; Cullin-RING Ligase 1 complex; Cullin-RING ubiquitin Ligase 1 complex; Cullin-Really Interesting New Gene E3 Ligase 1; Cullin-RING E3 ubiquitin ligase 1; SCF-TIR1 ubiquitin-ligase complex
Assembly: Heterotetramer

SCF-TIR1 is a member of the SCF (Skp1-Cullin-F-box) E3 ubiquitin ligase family, which catalyse the last step of ubiquitination cascade, promoting transfer of ubiquitin from an E2 enzyme to form a covalent bond with a substrate lysine. It perceives auxin signal and degrades Aux/IAA transcription repressors.

Properties: CUL1 is elongated and functions as a scaffold in the complex. ASK13 binds to the N-terminal region of CUL1 and acts as an adapter recruiting the F-box protein TIR1 which binds to indole-3-acetic acid (IAA) and the substrate, Aux/IAA transcription repressors. RBX1A binds to the C-terminal cullin-homology domain of CUL1 and recruits E2 enzyme. The leucine-rich repeat domain of TIR1 contains an inositol hexakisphosphate co-factor and recognizes auxin and the Aux/IAA polypeptide substrate through a single surface pocket. Anchored to the base of the TIR1 pocket, auxin binds to a partially promiscuous site. Docked on top of auxin, the Aux/IAA substrate peptide occupies the rest of the TIR1 pocket and completely encloses the hormone-binding site. By filling in a hydrophobic cavity at the protein interface, auxin enhances the TIR1-substrate interactions by acting as a molecular glue.

Gene Ontology: response to auxin (GO:0009733); SCF ubiquitin ligase complex (GO:0019005); auxin-activated signaling pathway (GO:0009734)

Components:
myo-inositol hexakisphosphate (CHEBI:17401), 1 copy
zinc(2+) (CHEBI:29105), 3 copies
TIR1 (Protein TRANSPORT INHIBITOR RESPONSE 1, UniProt Q570C0), 1 copy
RBX1A (RING-box protein 1a, UniProt Q940X7), 1 copy
CUL1 (Cullin-1, UniProt Q94AH6), 1 copy
ASK13 (SKP1-like protein 13, UniProt Q9M1X5), 1 copy

Ligands: indole-3-acetic acid (IAA) (CHEBI:16411)
EC: 2.3.2.27
Evidence: biological system reconstruction evidence based on inference from background scientific knowledge used in manual assertion (ECO:0005547)
References: PMID 17410169, PMID 21554755